Curated chemical-gene interactions, Comparative Toxicogenomics Database (part 2 of 3)
Organism: Mus musculus

- the compound inhibits the reaction [perfluorooctane sulfonic acid results in increased phosphorylation of MAPK8 protein] (PMID 36988283)
- [lipopolysaccharide, E coli O55-B5 co-treated with the compound] results in increased expression of MDM2 mRNA (PMID 30742662)
- [lipopolysaccharide, E coli O55-B5 co-treated with the compound] results in increased expression of MIR145A mRNA (PMID 30742662)
- the compound inhibits the reaction [lipopolysaccharide, E coli O55-B5 results in increased expression of MIR146 mRNA] (PMID 30742662)
- [lipopolysaccharide, E coli O55-B5 co-treated with the compound] results in increased expression of MIR146 mRNA (PMID 30742662)
- the compound inhibits the reaction [lipopolysaccharide, E coli O55-B5 results in increased expression of MIR155 mRNA] (PMID 30742662)
- [lipopolysaccharide, E coli O55-B5 co-treated with the compound] results in increased expression of MIR21A mRNA (PMID 30742662)
- [lipopolysaccharide, E coli O55-B5 co-treated with the compound] results in increased expression of MIR221 mRNA (PMID 30742662)
- [lipopolysaccharide, E coli O55-B5 co-treated with the compound] results in increased expression of MIR222 mRNA (PMID 30742662)
- [lipopolysaccharide, E coli O55-B5 co-treated with the compound] results in decreased expression of MIR25 mRNA (PMID 30742662)
- [the compound co-treated with lipopolysaccharide, E coli O55-B5] results in increased expression of MIR34A mRNA (PMID 30742662)
- [lipopolysaccharide, E coli O55-B5 co-treated with the compound] results in increased expression of MIR449A mRNA (PMID 30742662)
- [lipopolysaccharide, E coli O55-B5 co-treated with the compound] results in decreased expression of MIR696 mRNA (PMID 30742662)
- the compound inhibits the reaction [Ethanol results in increased expression of MLYCD mRNA] (PMID 28935932)
- the compound inhibits the reaction [MOG protein modified form results in increased expression of NR4A3 mRNA] (PMID 27256343)
- the compound inhibits the reaction [MOG protein modified form results in increased expression of SPHK1 mRNA] (PMID 27256343)
- the compound inhibits the reaction [MOG protein modified form results in increased expression of TNFRSF18 mRNA] (PMID 27256343)
- the compound inhibits the reaction [MOG protein modified form results in increased expression of TNFRSF9 mRNA] (PMID 27256343)
- the compound inhibits the reaction [MOG protein modified form results in increased expression of TNFSF11 mRNA] (PMID 27256343)
- the compound inhibits the reaction [MOG protein modified form results in increased expression of TNFSF14 mRNA] (PMID 27256343)
- the compound inhibits the reaction [MOG protein modified form results in increased expression of TUBB2B mRNA] (PMID 27256343)
- the compound inhibits the reaction [MOG protein modified form results in increased expression of VPS37B mRNA] (PMID 27256343)
- the compound inhibits the reaction [MOG protein modified form results in increased expression of XCL1 mRNA] (PMID 27256343)
- the compound promotes the reaction [MOG protein modified form results in increased expression of MX2 mRNA] (PMID 27256343)
- the compound promotes the reaction [MOG protein modified form results in increased expression of PPIC mRNA] (PMID 27256343)
- the compound promotes the reaction [MOG protein modified form results in increased expression of RSAD2 mRNA] (PMID 27256343)
- the compound promotes the reaction [MOG protein modified form results in increased expression of TAGAP mRNA] (PMID 27256343)
- the compound promotes the reaction [MOG protein modified form results in increased expression of TNFSF8 mRNA] (PMID 27256343)
- the compound promotes the reaction [MOG protein modified form results in increased expression of TRIM30A mRNA] (PMID 27256343)
- the compound inhibits the reaction [Croton Oil results in increased activity of MPO protein] (PMID 32345916)
- [lipopolysaccharide, E coli O55-B5 co-treated with the compound] results in decreased expression of MR1 mRNA (PMID 30742662)
- [Plant Extracts results in increased abundance of the compound] which results in decreased expression of MUC2 mRNA (PMID 32400224)
- [Plant Extracts results in increased abundance of the compound] which results in increased expression of MYD88 mRNA (PMID 32400224)
- iodoresiniferatoxin inhibits the reaction [the compound results in increased expression of MYOG mRNA] (PMID 30074247)
- the compound inhibits the reaction [Ethanol results in increased expression of NCF2 mRNA] (PMID 28935932)
- [lipopolysaccharide, E coli O55-B5 co-treated with the compound] results in increased expression of NDRG1 mRNA (PMID 30742662)
- [lipopolysaccharide, E coli O55-B5 co-treated with the compound] results in decreased expression of NFATC2 mRNA (PMID 30742662)
- the compound inhibits the reaction [Haloperidol results in increased expression of NOS2 mRNA] (PMID 30217539)
- the compound inhibits the reaction [perfluorooctane sulfonic acid results in increased expression of NOX4 mRNA] (PMID 36988283)
- the compound inhibits the reaction [perfluorooctane sulfonic acid results in increased expression of NOX4 protein] (PMID 36988283)
- [the compound co-treated with Naltrexone] results in decreased expression of OPRM1 mRNA (PMID 29859012)
- the compound inhibits the reaction [[3-(2-hydroxy-4-(1,1-dimethylheptyl)phenyl)-4-(3-hydroxypropyl)cyclohexanol co-treated with 3-(2-hydroxy-4-(1,1-dimethylheptyl)phenyl)-4-(3-hydroxypropyl)cyclohexanol deficiency] results in increased expression of OPRM1 mRNA] (PMID 29624642)
- the compound analog promotes the reaction [Bleomycin results in increased expression of PDGFAA protein] (PMID 30825431)
- the compound analog inhibits the reaction [Bleomycin results in decreased expression of PECAM1 protein] (PMID 30825431)
- the compound inhibits the reaction [Ethanol results in decreased expression of PPARA mRNA] (PMID 28935932)
- the compound analog inhibits the reaction [Rosiglitazone results in increased activity of PPARG protein] (PMID 30033591)
- [lipopolysaccharide, E coli O55-B5 co-treated with the compound] results in decreased expression of PPARG mRNA (PMID 30742662)
- T 0070907 inhibits the reaction [the compound analog results in increased expression of PPARG mRNA alternative form] (PMID 30382123)
- [the compound co-treated with Haloperidol] results in increased expression of PPARGC1A protein (PMID 30217539)
- the compound analog inhibits the reaction [Bleomycin results in increased expression of PPFIA4 mRNA] (PMID 30825431)
- the compound analog promotes the reaction [Bleomycin results in increased expression of PRL2C2 protein] (PMID 30825431)
- the compound analog inhibits the reaction [Bleomycin results in increased expression of PTAFR mRNA] (PMID 30825431)
- the compound analog inhibits the reaction [Bleomycin results in increased expression of RAC2 mRNA] (PMID 30825431)
- the compound analog inhibits the reaction [Bleomycin results in decreased expression of RAD51AP1 mRNA] (PMID 30825431)
- the compound inhibits the reaction [lipopolysaccharide, E coli O55-B5 results in increased phosphorylation of RELA protein] (PMID 19910459)
- [lipopolysaccharide, E coli O55-B5 co-treated with the compound] results in increased expression of RELA mRNA (PMID 30742662)
- the compound analog inhibits the reaction [Bleomycin results in decreased expression of ROBO1 mRNA] (PMID 30825431)
- [lipopolysaccharide, E coli O55-B5 co-treated with the compound] results in increased expression of RORA mRNA (PMID 30742662)
- the compound inhibits the reaction [[myelin oligodendrocyte glycoprotein (35-55) results in increased susceptibility to myelin oligodendrocyte glycoprotein (35-55)] which results in increased expression of RORC mRNA] (PMID 30123217)
- [lipopolysaccharide, E coli O55-B5 co-treated with the compound] results in increased expression of RSAD2 mRNA (PMID 30742662)
- the compound analog inhibits the reaction [Bleomycin results in decreased expression of SCUBE3 mRNA] (PMID 30825431)
- the compound inhibits the reaction [Ethanol results in increased expression of SELE mRNA] (PMID 28935932)
- the compound inhibits the reaction [Ethanol results in increased expression of SELE protein] (PMID 28935932)
- the compound analog inhibits the reaction [Bleomycin results in increased expression of SERPINB2 mRNA] (PMID 30825431)
- the compound analog inhibits the reaction [Bleomycin results in decreased expression of SERPINE1 protein] (PMID 30825431)
- the compound analog promotes the reaction [Dietary Fats results in increased expression of SERPINE1 protein] (PMID 30382123)
- [lipopolysaccharide, E coli O55-B5 co-treated with the compound] results in increased expression of SLC30A1 mRNA (PMID 30742662)
- the compound analog inhibits the reaction [Bleomycin results in decreased expression of SLC6A15 mRNA] (PMID 30825431)
- the compound inhibits the reaction [Cocaine results in increased expression of SLC6A3 mRNA] (PMID 33427014)
- [the compound co-treated with Sertraline] results in increased expression of SLC6A4 mRNA (PMID 34262461)
- the compound analog inhibits the reaction [Bleomycin results in decreased expression of SLC7A1 mRNA] (PMID 30825431)
- [lipopolysaccharide, E coli O55-B5 co-treated with the compound] results in increased expression of SLC7A11 mRNA (PMID 30742662)
- the compound analog inhibits the reaction [Bleomycin results in increased expression of SLPI mRNA] (PMID 30825431)
- the compound analog inhibits the reaction [Bleomycin results in decreased expression of SMTN mRNA] (PMID 30825431)
- the compound inhibits the reaction [lipopolysaccharide, E coli O55-B5 results in increased expression of SOCS3 mRNA] (PMID 19910459)
- the compound inhibits the reaction [perfluorooctane sulfonic acid results in decreased expression of and results in decreased activity of SOD1 protein] (PMID 36988283)
- the compound inhibits the reaction [lipopolysaccharide, E coli O55-B5 results in increased phosphorylation of and results in increased activity of STAT3 protein] (PMID 19910459)
- the compound inhibits the reaction [amyloid beta-protein (1-42) results in decreased expression of SYP protein] (PMID 33817834)
- the compound inhibits the reaction [[myelin oligodendrocyte glycoprotein (35-55) results in increased susceptibility to myelin oligodendrocyte glycoprotein (35-55)] which results in increased expression of TBX21 mRNA] (PMID 30123217)
- T 0070907 inhibits the reaction [the compound analog results in increased expression of TFAP2A mRNA] (PMID 30382123)
- [Bleomycin co-treated with the compound analog] results in decreased expression of TGFB1 mRNA (PMID 30033591)
- the compound analog inhibits the reaction [Bleomycin results in increased expression of TGFB1 mRNA] (PMID 30033591)
- [lipopolysaccharide, E coli O55-B5 co-treated with the compound] results in decreased expression of TGIF2 mRNA (PMID 30742662)
- [the compound co-treated with Naltrexone] results in decreased expression of TH mRNA (PMID 29859012)
- the compound inhibits the reaction [[3-(2-hydroxy-4-(1,1-dimethylheptyl)phenyl)-4-(3-hydroxypropyl)cyclohexanol co-treated with 3-(2-hydroxy-4-(1,1-dimethylheptyl)phenyl)-4-(3-hydroxypropyl)cyclohexanol deficiency] results in decreased expression of TH mRNA] (PMID 29624642)
- the compound analog promotes the reaction [Bleomycin results in increased expression of THBS2 protein] (PMID 30825431)
- [Plant Extracts results in increased abundance of the compound] which results in increased expression of TLR2 mRNA (PMID 32400224)
- [Plant Extracts results in increased abundance of the compound] which results in increased expression of TLR4 mRNA (PMID 32400224)
- the compound analog inhibits the reaction [Bleomycin results in increased expression of TNC protein] (PMID 30825431)
- the compound analog inhibits the reaction [Peptidoglycan results in increased expression of TNF protein] (PMID 30796934)
- the compound analog inhibits the reaction [Tetradecanoylphorbol Acetate results in increased expression of TNF protein] (PMID 30796934)
- the compound inhibits the reaction [Croton Oil results in increased expression of TNF protein] (PMID 32345916)
- the compound inhibits the reaction [enterotoxin B, staphylococcal results in increased secretion of TNF protein] (PMID 32345916)
- the compound inhibits the reaction [Ethanol results in increased expression of TNF mRNA] (PMID 28935932)
- the compound inhibits the reaction [Ethanol results in increased expression of TNF protein] (PMID 28935932)
- the compound inhibits the reaction [Haloperidol results in increased expression of TNF mRNA] (PMID 30217539)
- the compound inhibits the reaction [Lipopolysaccharides results in increased expression of TNF protein] (PMID 32345916)
- the compound inhibits the reaction [Lipopolysaccharides results in increased secretion of TNF protein] (PMID 32345916)
- [lipopolysaccharide, E coli O55-B5 co-treated with the compound] results in decreased expression of TNF mRNA (PMID 30742662)
- [Plant Extracts results in increased abundance of the compound] which affects the expression of TNF mRNA (PMID 32400224)
- iodoresiniferatoxin inhibits the reaction [the compound results in increased expression of TNNT1 mRNA] (PMID 30074247)
- the compound analog promotes the reaction [Bleomycin results in increased expression of TYMP protein] (PMID 30825431)
- Dietary Fats inhibits the reaction [the compound analog results in increased expression of UCP1 protein] (PMID 30382123)
- the compound analog inhibits the reaction [Bleomycin results in increased expression of VAV1 mRNA] (PMID 30825431)
- [lipopolysaccharide, E coli O55-B5 co-treated with the compound] results in increased expression of VEGFA mRNA (PMID 30742662)
- the compound analog promotes the reaction [Bleomycin results in increased expression of VEGFB protein] (PMID 30825431)
- the compound analog inhibits the reaction [Bleomycin results in decreased expression of VWF protein] (PMID 30825431)
- the compound analog inhibits the reaction [Bleomycin results in decreased expression of WIF1 mRNA] (PMID 30825431)
- [lipopolysaccharide, E coli O55-B5 co-treated with the compound] results in decreased expression of WNT1 mRNA (PMID 30742662)

Effects on cell and tissue processes:
- the compound results in increased acrosome assembly, in Spermatozoa (PMID 34774840)
- the compound results in decreased actin cytoskeleton organization, in Sertoli Cells, Cell Line (PMID 34871667)
- the compound affects adult behavior (PMID 31052254)
- the compound inhibits the reaction [perfluorooctane sulfonic acid results in decreased antioxidant activity], in Kidney (PMID 36988283)
- the compound results in increased apoptotic process, in Sertoli Cells, Cell Line, Transformed (PMID 39894194)
- [Lipopolysaccharides co-treated with the compound analog] results in increased apoptotic process, in RAW 264.7 Cells (PMID 30796934)
- [Lipopolysaccharides co-treated with the compound] results in increased apoptotic process, in RAW 264.7 Cells (PMID 30796934)
- the compound inhibits the reaction [[Iodoacetic Acid affects ATP metabolic process] which results in decreased abundance of Adenosine Triphosphate], in Hippocampus, Neurons, Cell Line (PMID 31104297)
- the compound affects behavior, in Brain (PMID 33407853)
- the compound inhibits the reaction [[Silver Nitrate results in increased susceptibility to Capsaicin] which results in increased behavioral response to chemical pain], in Cornea (PMID 29450258)
- N-(2-(4-(2-methoxyphenyl)-1-piperazinyl)ethyl)-N-(2-pyridinyl)cyclohexanecarboxamide analog inhibits the reaction [the compound inhibits the reaction [[Silver Nitrate results in increased susceptibility to Capsaicin] which results in increased behavioral response to chemical pain]], in Cornea (PMID 29450258)
- the compound inhibits the reaction [Cocaine results in increased behavioral response to cocaine] (PMID 33427014)
- [the compound co-treated with Naltrexone] results in decreased behavioral response to ethanol (PMID 29859012)
- the compound inhibits the reaction [Ethanol results in increased behavioral response to ethanol] (PMID 28194850)
- N-(2-(4-(2-methoxyphenyl)-1-piperazinyl)ethyl)-N-(2-pyridinyl)cyclohexanecarboxamide inhibits the reaction [[the compound co-treated with Naltrexone] results in decreased behavioral response to ethanol] (PMID 29859012)
- the compound inhibits the reaction [(3R)-((2,3-dihydro-5-methyl-3-((4-morpholinyl)methyl)pyrrolo-(1,2,3-de)-1,4-benzoxazin-6-yl)(1-naphthalenyl))methanone results in decreased behavioral response to pain], in Tail (PMID 28807673)
- the compound affects calcium-mediated signaling, in Cerebral Cortex, Neurons, Cells, Cultured (PMID 29630867)
- GPR55 protein promotes the reaction [the compound affects calcium-mediated signaling], in Cerebral Cortex, Neurons, Cells, Cultured (PMID 29630867)
- the compound results in decreased cell population proliferation, in Sertoli Cells, Cell Line, Transformed (PMID 39894194)
- the compound results in decreased cell projection morphogenesis, in Corpus Striatum, Microglia, Cell Surface Extensions (PMID 28807673)
- the compound promotes the reaction [[1-Methyl-4-phenyl-1,2,3,6-tetrahydropyridine co-treated with Probenecid] results in decreased cellular component maintenance], in Corpus Striatum, Presynaptic Terminals (PMID 28807673)
- alpha-Tocopherol inhibits the reaction [the compound results in decreased cellular metabolic process], in Mammary Glands, Animal, Cell Line, Tumor (PMID 24910342)
- Bilirubin inhibits the reaction [[Rotenone co-treated with the compound] results in decreased cellular metabolic process], in Neurons, Cell Line, Tumor (PMID 32033040)
- the compound metabolite results in decreased cellular metabolic process, in Sertoli Cells, Cell Line (PMID 34871667)
- the compound results in decreased cellular metabolic process, in Mammary Glands, Animal, Cell Line, Tumor (PMID 24910342)
- the compound results in decreased cellular metabolic process, in Sertoli Cells, Cell Line (PMID 34871667)
- [Rimonabant co-treated with the compound] results in decreased cellular metabolic process, in Mammary Glands, Animal, Cell Line, Tumor (PMID 24910342)
- [Rotenone co-treated with the compound] results in decreased cellular metabolic process, in Neurons, Cell Line, Tumor (PMID 32033040)
- [SR 144528 co-treated with the compound] results in decreased cellular metabolic process, in Mammary Glands, Animal, Cell Line, Tumor (PMID 24910342)
- the compound results in increased cellular response to DNA damage stimulus, in Spermatozoa (PMID 34774840)
- the compound inhibits the reaction [Ethanol results in increased cellular response to nitrosative stress], in Liver (PMID 28935932)
- the compound inhibits the reaction [[Ethanol results in increased cellular response to nitrosative stress] which results in increased abundance of 3-nitrotyrosine], in Liver (PMID 28935932)
- the compound inhibits the reaction [Ethanol results in increased cellular response to oxidative stress], in Liver (PMID 28935932)
- the compound inhibits the reaction [[Ethanol results in increased cellular response to oxidative stress] which results in increased abundance of 4-hydroxy-2-nonenal], in Liver (PMID 28935932)
- the compound inhibits the reaction [[perfluorooctane sulfonic acid results in increased creatine biosynthetic process] which results in increased abundance of Creatine], in Serum (PMID 36988283)
- the compound affects DNA methylation, in Hippocampus (PMID 33407853)
- the compound affects DNA methylation, in Cerebral Cortex (PMID 33407853)
- the compound inhibits the reaction [Amphetamine results in increased DNA methylation], in Ventral Striatum (PMID 34015384)
- the compound results in increased DNA methylation, in Prefrontal Cortex (PMID 34015384)
- the compound metabolite results in decreased DNA replication, in Sertoli Cells, Cell Line (PMID 34871667)
- the compound results in decreased DNA replication, in Sertoli Cells, Cell Line (PMID 34871667)
- the compound affects ethanolamine metabolic process, in Eye (PMID 30550613)
- [the compound affects ethanolamine metabolic process] which results in increased abundance of N-oleoylethanolamine, in Eye (PMID 30550613)
- [the compound affects ethanolamine metabolic process] which results in increased abundance of N-stearoylethanolamine, in Eye (PMID 30550613)
- [the compound affects ethanolamine metabolic process] which results in increased abundance of palmidrol, in Eye (PMID 30550613)
- [the compound affects ethanolamine metabolic process] which results in increased abundance of synaptamide, in Eye (PMID 30550613)
- [the compound affects lipid metabolic process] which affects ethanolamine metabolic process, in Eye (PMID 30550613)
- [[the compound affects lipid metabolic process] which affects ethanolamine metabolic process] which results in increased abundance of N-oleoylethanolamine, in Eye (PMID 30550613)
- [[the compound affects lipid metabolic process] which affects ethanolamine metabolic process] which results in increased abundance of N-stearoylethanolamine, in Eye (PMID 30550613)
- [[the compound affects lipid metabolic process] which affects ethanolamine metabolic process] which results in increased abundance of palmidrol, in Eye (PMID 30550613)
- [[the compound affects lipid metabolic process] which affects ethanolamine metabolic process] which results in increased abundance of synaptamide, in Eye (PMID 30550613)
- the compound results in decreased evoked excitatory postsynaptic potential, in Hippocampus, Neurons, Cells, Cultured (PMID 29669714)
- [the compound co-treated with Dronabinol] results in decreased exploration behavior (PMID 30610611)
- the compound inhibits the reaction [Dronabinol results in decreased exploration behavior] (PMID 30610611)
- the compound affects eye development, in Fetus, Eye (PMID 31690747)
- the compound affects feeding behavior (PMID 31052254)
- the compound inhibits the reaction [Glutamic Acid results in increased ferroptosis], in Hippocampus, Neurons, Cell Line (PMID 31104297)
- the compound affects gamma-aminobutyric acid metabolic process, in Eye (PMID 30550613)
- [the compound affects gamma-aminobutyric acid metabolic process] which results in increased abundance of GABA-palmitamide, in Eye (PMID 30550613)
- [the compound affects gamma-aminobutyric acid metabolic process] which results in increased abundance of GABA-stearamide, in Eye (PMID 30550613)
- [the compound affects lipid metabolic process] which affects gamma-aminobutyric acid metabolic process, in Eye (PMID 30550613)
- [[the compound affects lipid metabolic process] which affects gamma-aminobutyric acid metabolic process] which results in increased abundance of GABA-palmitamide, in Eye (PMID 30550613)
- [[the compound affects lipid metabolic process] which affects gamma-aminobutyric acid metabolic process] which results in increased abundance of GABA-stearamide, in Eye (PMID 30550613)
- the compound affects glutathione metabolic process, in Liver (PMID 31052254)
- [the compound affects glutathione metabolic process] which results in increased abundance of Glutathione Disulfide, in Liver (PMID 31052254)
- the compound affects glycerol metabolic process, in Eye (PMID 30550613)
- [the compound affects glycerol metabolic process] which results in increased abundance of 2-linoleoylglycerol, in Eye (PMID 30550613)
- [the compound affects glycerol metabolic process] which results in increased abundance of 2-oleoylglycerol, in Eye (PMID 30550613)
- [the compound affects lipid metabolic process] which affects glycerol metabolic process, in Eye (PMID 30550613)
- [[the compound affects lipid metabolic process] which affects glycerol metabolic process] which results in increased abundance of 2-linoleoylglycerol, in Eye (PMID 30550613)
- [[the compound affects lipid metabolic process] which affects glycerol metabolic process] which results in increased abundance of 2-oleoylglycerol, in Eye (PMID 30550613)
- the compound affects glycine metabolic process, in Eye (PMID 30550613)
- [the compound affects glycine metabolic process] which results in increased abundance of N-oleoylglycine, in Eye (PMID 30550613)
- [the compound affects lipid metabolic process] which affects glycine metabolic process, in Eye (PMID 30550613)
- [[the compound affects lipid metabolic process] which affects glycine metabolic process] which results in increased abundance of N-oleoylglycine, in Eye (PMID 30550613)
- the compound inhibits the reaction [[3-(2-hydroxy-4-(1,1-dimethylheptyl)phenyl)-4-(3-hydroxypropyl)cyclohexanol co-treated with 3-(2-hydroxy-4-(1,1-dimethylheptyl)phenyl)-4-(3-hydroxypropyl)cyclohexanol deficiency] results in decreased grooming behavior], in Body Regions (PMID 29624642)
- the compound results in decreased heme oxygenase (decyclizing) activity, in Embryo, Mammalian, Mesencephalon, Cells, Cultured (PMID 32033040)
- the compound results in decreased heme oxygenase (decyclizing) activity, in Neurons, Cell Line, Tumor (PMID 32033040)
- the compound results in decreased heme oxygenase (decyclizing) activity, in Macrophages, Cell Line, Tumor (PMID 32033040)
- the compound results in decreased heme oxygenase (decyclizing) activity, in Liver (PMID 32033040)
- [Rotenone co-treated with the compound] results in increased heme oxygenase (decyclizing) activity, in Neurons, Cell Line, Tumor (PMID 32033040)
- the compound inhibits the reaction [Croton Oil results in increased inflammatory response], in Ear (PMID 32345916)
- the compound results in increased keratinocyte proliferation, in Epidermis (PMID 31518892)
- the compound affects lipid catabolic process, in Spermatozoa (PMID 34774840)
- [the compound affects lipid catabolic process] which results in increased abundance of Malondialdehyde, in Spermatozoa (PMID 34774840)
- the compound inhibits the reaction [Ethanol results in increased lipid droplet formation], in Liver (PMID 28935932)
- [the compound affects lipid metabolic process] which affects taurine metabolic process, in Eye (PMID 30550613)
- [[the compound affects lipid metabolic process] which affects taurine metabolic process] which results in increased abundance of arachidonoyltaurine, in Eye (PMID 30550613)
- [[the compound affects lipid metabolic process] which affects taurine metabolic process] which results in increased abundance of N-oleoyl taurine, in Eye (PMID 30550613)
- [the compound affects lipid metabolic process] which results in increased abundance of 2-linoleoylglycerol, in Eye (PMID 30550613)
- [the compound affects lipid metabolic process] which results in increased abundance of 2-oleoylglycerol, in Eye (PMID 30550613)
- [the compound affects lipid metabolic process] which results in increased abundance of arachidonoyltaurine, in Eye (PMID 30550613)
- [the compound affects lipid metabolic process] which results in increased abundance of GABA-palmitamide, in Eye (PMID 30550613)
- [the compound affects lipid metabolic process] which results in increased abundance of GABA-stearamide, in Eye (PMID 30550613)
- [the compound affects lipid metabolic process] which results in increased abundance of N-oleoylethanolamine, in Eye (PMID 30550613)

Compound: Cannabidiol (MeSH D002185)
